Ccl1: innate immunity interactions
Curated in InnateDB. Organism: Mus musculus.

Egr2 interacts with Ccl1 (physical association; Ccl1 dna). chromatin immunoprecipitation assay, CD4-positive helper T cell, lymphoid tissue, PMID 23548837; electrophoretic mobility shift assay, mast cell, liver, PMID 23548837